# metalloproteinase inhibitor 2
KEGG ortholog K22583
Symbol: TIMP2

## Functional classification
* KEGG Orthology (KO) > Brite Hierarchies > Protein families: metabolism > Peptidases and inhibitors
* Peptidases and inhibitors > Peptidase inhibitors > Family I35: timp family

## Genes in model organisms
* Homo sapiens (human): TIMP2
* Mus musculus (house mouse): Timp2
* Rattus norvegicus (rat): Timp2
* Danio rerio (zebrafish): timp2a, timp2b

## Cross-references
* GO: 0008191

## References
* Stetler-Stevenson WG et al. Tissue inhibitor of metalloproteinases-2 (TIMP-2) mRNA expression in tumor cell lines and human tumor tissues. J Biol Chem 265:13933-8 (1990) PMID:2380196
